FEN1 (flap structure-specific endonuclease 1)
Signalling relations curated in SPIKE. Organism: Homo sapiens.

- Upstream: RECQL4 activates (+) FEN1 by physical interaction [Schurman 2009, PMID 19567405]
- Upstream: EP300 inhibits (-) FEN1 by acetylation [Hasan 2001, PMID 11430825]
- Upstream: APC inhibits (-) FEN1 by mrna stability [Jaiswal 2006, PMID 17176113] [Narayan 2005, PMID 15548520]
- Upstream: CDKN1A inhibits (-) FEN1 by physical interaction [Fortini 2007, PMID 17129767]
- Upstream: RPA1 activates (+) FEN1 by physical interaction [Zheng 2005, PMID 15592449]
- Upstream: BLM activates (+) FEN1 by physical interaction [Brosh 2002, PMID 12356323] [Sharma 2005, PMID 16326861]
- Upstream: WRN activates (+) FEN1 by physical interaction [Sharma 2005, PMID 16326861]
- Downstream: FEN1 activates (+) HR. Fen-1 eliminates heterologous sequences at DNA damage site and facilitates DNA repair by HR. [Kikuchi 2005, PMID 16055708]
- Downstream: FEN1 activates (+) DSB by indirect [Visp? 2003, PMID 12832398]
- Downstream: FEN1 activates (+) Damage processing [Auclair 2009, PMID 19440044]
- Downstream: FEN1 activates (+) the regulation of ssDNA by SSB, acting on SSB [Zharkov 2008, PMID 18259689]
- Interacts with: EP300 [PMID 11430825]; PCNA (IP) [PMID 16189514, 16326861, 19153658]; EEF1G (IP) [PMID 16169070]; APEX1 (IP) [PMID 11601988, 16189514]; VCL (IP) [PMID 16189514]; WRN (Y2H) [PMID 10893179, 11598021, 17145710]; ARHGDIA (IP) [PMID 16169070]; ATP6V0D1 (IP) [PMID 16713569]; HNRNPA1 (IP) [PMID 16189514]; NEIL1 (IP) [PMID 18662981]; CDK2 (IP) [PMID 16189514]; BLM (Y2H) [PMID 14688284, 17145710]; HMGB1 (IP) [PMID 17803946]